MNXR121605: RXN-1863.c

Reaction: D-fructose (MNXM1363862) + neokestose (MNXM8203) = 6G,6-kestotetraose (MNXM15009) + H2O (WATER)
Mass and charge balanced.
Compounds:
- D-fructose (MNXM1363862; chebi:37721), C6H12O6, charge 0, SMILES OC[C@H]1OC(O)(CO)[C@@H](O)[C@@H]1O
- neokestose (MNXM8203; metacycM:NEOKESTOSE), C18H32O16, charge 0, SMILES OC[C@H]1O[C@@](CO)(OC[C@H]2O[C@H](O[C@]3(CO)O[C@H](CO)[C@@H](O)[C@@H]3O)[C@H](O)[C@@H](O)[C@@H]2O)[C@@H](O)[C@@H]1O
- 6G,6-kestotetraose (MNXM15009; metacycM:CPD-2281), C24H42O21, charge 0, SMILES OC[C@H]1O[C@@](CO)(OC[C@H]2O[C@@](CO)(OC[C@H]3O[C@H](O[C@]4(CO)O[C@H](CO)[C@@H](O)[C@@H]4O)[C@H](O)[C@@H](O)[C@@H]3O)[C@@H](O)[C@@H]2O)[C@@H](O)[C@@H]1O
- H2O (WATER; mnx:WATER), H2O, charge 0, SMILES [H]O[H]
EC numbers: 3.2.1; 3.2.1.-

The same reaction in each source database:
- MetaCyc RXN-1863: 6G,6-kestotetraose + H2O => D-fructofuranose + neokestose
- ModelSEED rxn23751 (RXN-1863.c): H2O + 6G,6-kestotetraose = C10906 + 6G-kestotriose
- ModelSEED rxn23752 (RXN-1863.v): H2O + 6G,6-kestotetraose = C10906 + 6G-kestotriose
- ModelSEED rxn47780: H2O + 6G,6-kestotetraose = D-Fructose + 6G-kestotriose
